PEX31 (SGD:S000003236)
GO-CAM causal activity model. Organism: Saccharomyces cerevisiae S288C.

Annotated activities:
- PEX31 acts in peroxisome organization [mutant phenotype: PMID 14617799]
- PEX31 acts in regulation of peroxisome organization [genetic interaction: PMID 27872254]
- PEX31 has no recorded molecular function [no data found: GO_REF:0000015]
Other statements:
- PEX31 (active in nucleus-vacuole junction) [direct assay: PMID 41132095]
- PEX31 (located in cell periphery) [high throughput direct assay: PMID 26928762]
- PEX31 (located in endoplasmic reticulum tubular network) [sequence similarity: PMID 27872254]
- PEX31 (located in endoplasmic reticulum) [high throughput direct assay: PMID 26928762]
- PEX31 (located in peroxisomal membrane) [direct assay: PMID 14617799]